Enzyme: MKRN1
Organism: Homo sapiens
Modification: ubiquitination
Protein name: E3 ubiquitin-protein ligase makorin-1

Substrates and sites (the sources may list a subunit or partner of the modifying enzyme):
- RPS10: Lys107 [SIGNOR; PMID 31640799]